Data on one enzyme class from the literature (BRENDA)
Substrates and products in Streptomyces coelicolor: (2E,5S,6E,8E,10E)-1-aminododeca-2,6,8,10-tetraen-5-ol + pyruvate -> (2E,5S,6E,8E,10E)-5-hydroxydodeca-2,6,8,10-tetraenal + L-alanine [Awodi 2016]; 1,1-dicyclopentylmethanamine + 2-oxoglutarate -> 1-dicyclopentylmethanal + L-glutamate [Awodi 2016]; 2-methylpropan-1-amine + 2-oxoglutarate -> 2-methylpropanal + L-glutamate [Awodi 2016]; butan-1-amine + 2-oxoglutarate -> butanal + L-glutamate [Awodi 2016]; enzyme displays broad substrate tolerance. Highest level of activity is observed for octylamine using pyruvate as the cosubstrate. Only L-alanine is formed from pyruvate [Awodi 2016]; octanal + L-alanine <=> octyl-1-amine + pyruvate [Awodi 2016]; octyl-1-amine + pyruvate <=> octanal + L-alanine [Awodi 2016]; phenylamine + 2-oxoglutarate -> benzaldehyde + L-glutamate [Awodi 2016]
Cloning in Streptomyces coelicolor: expression in Escherichia coli [Awodi 2016]
Purification in Streptomyces coelicolor: recombinant protein [Awodi 2016]
Substrates and products in Streptomyces coelicolor M145: (2E,5S,6E,8E,10E)-1-aminododeca-2,6,8,10-tetraen-5-ol + pyruvate -> (2E,5S,6E,8E,10E)-5-hydroxydodeca-2,6,8,10-tetraenal + L-alanine [Awodi 2016]; 1,1-dicyclopentylmethanamine + 2-oxoglutarate -> 1-dicyclopentylmethanal + L-glutamate [Awodi 2016]; enzyme displays broad substrate tolerance. Highest level of activity is observed for octylamine using pyruvate as the cosubstrate. Only L-alanine is formed from pyruvate [Awodi 2016]

Enzyme: EC 2.6.1.115: 5-hydroxydodecatetraenal 1-aminotransferase.
MetaCyc pathways: coelimycin P1 biosynthesis
Protein in Streptomyces coelicolor: studied in [Awodi 2016]
Names used in Streptomyces coelicolor: cpkG [Awodi 2016]
Protein in Streptomyces coelicolor M145: studied in [Awodi 2016]

References:
[Awodi 2016] Awodi, U.; Ronan, J.; Masschelein, J.; De Los Santos, E.; Challis, G. Thioester reduction and aldehyde transamination are universal steps in actinobacterial polyketide alkaloid biosynthesis (2016), Chem. Sci., 8, 411-415 .